cinchoninone:NADPH oxidoreductase
KEGG reaction R08492

## Equation
Cinchoninone + NADPH + H+ <=> Cinchonine + NADP+

## Compounds
NADPH (C00005, C21H30N7O17P3)
NADP+ (C00006, C21H29N7O17P3)
H+ (C00080, H)
Cinchonine (C06528, C19H22N2O)
Cinchoninone (C16726, C19H20N2O)

## Substrate-product pairs
NADPH / NADP+ (RC00001)
Cinchonine / Cinchoninone (RC02145)

## Pathways
Biosynthesis of various alkaloids (map00996)

## Comment
Cinchoninone:NADPH oxidoreductase I also catalyses R08561 (favoring R08561)
Cinchoninone:NADPH oxidoreductase II also catalyses R08561, R08494 and R08562 (favoring R08562)
